Organism: Homo sapiens

## Subunits
Beta-2 adrenergic receptor (ADRB2, UniProt P07550). Beta-adrenergic receptors mediate the catecholamine- induced activation of adenylate cyclase through the action of G proteins. The beta-2-adrenergic receptor binds epinephrine with an approximately 30-fold greater affinity than it does norepinephrine
A-kinase anchor protein 5 (AKAP5, UniProt P24588). May anchor the PKA protein to cytoskeletal and/or organelle-associated proteins, targeting the signal carried by cAMP to specific intracellular effectors. Association with to the beta2-adrenergic receptor (beta2-AR) not only regulates beta2-AR signaling pathway, but also the activation by PKA by switching off the beta2-AR signaling cascade
Calcium-activated potassium channel subunit alpha-1 (KCNMA1, UniProt Q12791). Potassium channel activated by both membrane depolarization or increase in cytosolic Ca(2+) that mediates export of K(+). It is also activated by the concentration of cytosolic Mg(2+). Its activation dampens the excitatory events that elevate the cytosolic Ca(2+) concentration and/or depolarize the cell membrane. It therefore contributes to repolarization of the membrane potential. Plays a key role in controlling excitability in a number of systems, such as regulation of the contraction of smooth muscle, the tuning of hair cells in the cochlea, regulation of transmitter release, and innate immunity. In smooth muscles, its activation by high level of Ca(2+), caused by ryanodine receptors in the sarcoplasmic reticulum, regulates the membrane potential. In cochlea cells, its number and kinetic properties partly determine the characteristic frequency of each hair cell and thereby helps to establish a tonotopic map. Kinetics of KCNMA1 channels are determined by alternative splicing, phosphorylation status and its combination with modulating beta subunits. Highly sensitive to both iberiotoxin (IbTx) and charybdotoxin (CTX)

Enzyme or complex: BKCA-beta2AR-AKAP79 signaling complex